Reaction: L-aspartic acid residue (MNXM12780) + alpha-D-Man-(1->2)-alpha-D-Man-(1->2)-alpha-D-Man-(1->3)-[alpha-D-Man-(1->2)-alpha-D-Man-(1->3)-[alpha-D-Man-(1->2)-alpha-D-Man-(1->6)]-alpha-D-Man-(1->6)]-beta-D-Man-(1->4)-beta-D-GlcNAc-(1->4)-alpha-D-glucosaminylamine (MNXM818600) = H(+) (MNXM1) + an N(4)-[alpha-D-Man-(1->2)-alpha-D-Man-(1->2)-alpha-D-Man-(1->3)-[alpha-D-Man-(1->2)-alpha-D-Man-(1->3)-[alpha-D-Man-(1->2)-alpha-D-Man-(1->6)]-alpha-D-Man-(1->6)]-beta-D-Man-(1->4)-beta-D-GlcNAc-(1->4)-beta-D-GlcNAc]-L-Asn residue (MNXM742294) + H2O (WATER)
Mass and charge balanced.
Compounds:
- L-aspartic acid residue (MNXM12780; chebi:29958), C4H5NO3*2, charge 0, SMILES [*]N[C@@H](CC(=O)O)C([*])=O
- alpha-D-Man-(1->2)-alpha-D-Man-(1->2)-alpha-D-Man-(1->3)-[alpha-D-Man-(1->2)-alpha-D-Man-(1->3)-[alpha-D-Man-(1->2)-alpha-D-Man-(1->6)]-alpha-D-Man-(1->6)]-beta-D-Man-(1->4)-beta-D-GlcNAc-(1->4)-alpha-D-glucosaminylamine (MNXM818600; metacycM:CPD-20273), C70H120N3O55, charge 1, SMILES CC(=O)N[C@@H]1[C@@H](O)[C@H](O[C@@H]2O[C@H](CO)[C@@H](O[C@@H]3O[C@H](CO[C@H]4O[C@H](CO[C@H]5O[C@H](CO)[C@@H](O)[C@H](O)[C@@H]5O[C@H]5O[C@H](CO)[C@@H](O)[C@H](O)[C@@H]5O)[C@@H](O)[C@H](O[C@H]5O[C@H](CO)[C@@H](O)[C@H](O)[C@@H]5O[C@H]5O[C@H](CO)[C@@H](O)[C@H](O)[C@@H]5O)[C@@H]4O)[C@@H](O)[C@H](O[C@H]4O[C@H](CO)[C@@H](O)[C@H](O)[C@@H]4O[C@H]4O[C@H](CO)[C@@H](O)[C@H](O)[C@@H]4O[C@H]4O[C@H](CO)[C@@H](O)[C@H](O)[C@@H]4O)[C@@H]3O)[C@H](O)[C@H]2NC(C)=O)[C@@H](CO)O[C@H]1[NH3+]
- H(+) (MNXM1; mnx:PROTON), H, charge 1, SMILES [H+]
- an N(4)-[alpha-D-Man-(1->2)-alpha-D-Man-(1->2)-alpha-D-Man-(1->3)-[alpha-D-Man-(1->2)-alpha-D-Man-(1->3)-[alpha-D-Man-(1->2)-alpha-D-Man-(1->6)]-alpha-D-Man-(1->6)]-beta-D-Man-(1->4)-beta-D-GlcNAc-(1->4)-beta-D-GlcNAc]-L-Asn residue (MNXM742294; chebi:139493), C74H122N4O57*2, charge 0, SMILES [*]N[C@@H](CC(=O)N[C@@H]1O[C@H](CO)[C@@H](O[C@@H]2O[C@H](CO)[C@@H](O[C@@H]3O[C@H](CO[C@H]4O[C@H](CO[C@H]5O[C@H](CO)[C@@H](O)[C@H](O)[C@@H]5O[C@H]5O[C@H](CO)[C@@H](O)[C@H](O)[C@@H]5O)[C@@H](O)[C@H](O[C@H]5O[C@H](CO)[C@@H](O)[C@H](O)[C@@H]5O[C@H]5O[C@H](CO)[C@@H](O)[C@H](O)[C@@H]5O)[C@@H]4O)[C@@H](O)[C@H](O[C@H]4O[C@H](CO)[C@@H](O)[C@H](O)[C@@H]4O[C@H]4O[C@H](CO)[C@@H](O)[C@H](O)[C@@H]4O[C@H]4O[C@H](CO)[C@@H](O)[C@H](O)[C@@H]4O)[C@@H]3O)[C@H](O)[C@H]2NC(C)=O)[C@H](O)[C@H]1NC(C)=O)C([*])=O
- H2O (WATER; mnx:WATER), H2O, charge 0, SMILES [H]O[H]

The same reaction in each source database:
- MetaCyc: Man9GlcNAc2-[protein]  (isomer 9A1,2,3B1,2,3) + H2O => a [protein]-L-aspartate + alpha-D-Man-(1->2)-alpha-D-Man-(1->2)-alpha-D-Man-(1->3)-[alpha-D-Man-(1->2)-alpha-D-Man-(1->3)-[alpha-D-Man-(1->2)-alpha-D-Man-(1->6)]-alpha-D-Man-(1->6)]-beta-D-Man-(1->4)-beta-D-GlcNAc-(1->4)-alpha-D-glucosaminylamine
- ModelSEED: H2O + Man9GlcNAc2-proteins = Protein-L-Aspartates + alpha-D-Man-(1->2)-alpha-D-Man-(1->2)-alpha-D-Man-(1->3)-[alpha-D-Man-(1->2)-alpha-D-Man-(1->3)-[alpha-D-Man-(1->2)-alpha-D-Man-(1->6)]-alpha-D-Man-(1->6)]-beta-D-Man-(1->4)-beta-D-GlcNAc-(1->4)-alpha-D-glucosaminylamine

Names: peptide-N(4)-(N-acetyl-beta-glucosaminyl)asparagine amidase
EC numbers: 3.5.1.52 (peptide-N(4)-(N-acetyl-beta-glucosaminyl)asparagine amidase)
Source identifiers: MetaCyc RXN-18912, ModelSEED rxn47863
MetaNetX MNXR187679
